Curated chemical-gene interactions, Comparative Toxicogenomics Database
Organism: Homo sapiens

The compound results in decreased expression of mRNA:
- AARS1, ABCA1, ABCC5, ABHD6, ACADVL, ACTN1, ADAM10, ADAM12, ADAM8, AKAP8, AKR1B1, AKR1B10, AKR7A2, AKT1, ALDH2, ALDH9A1, AMDHD2, AMER1, ANKRD10, ANKRD20A13P, ANO10, ANXA2, ANXA8L1, AP3M1, APLP1, ARHGEF2, ARID4A, ARRDC4, ATF5, ATP11C, ATP1B1, ATP2C1, ATP5F1C, ATP6V1B2, B3GALT6, BAAT, BCL2, BCL2L1, BCL2L11, BCL2L13, BCL2L2, BCL3, BMF, BPHL, BZW1, C2CD2, C2CD5, C5, CAMK2B, CARMIL1, CASP2, CBLB, CBX4, CCL15, CD24, CD55, CDH10, CDH11, CDH2, CDK19, CDK4, CDK5R1, CDKN1B, CEL, CENPK, CEP57, CFL2, CHMP4A, CHMP6, CHRNA4, CLDN5, CLK2, CLSTN1, CLTB, COL1A1, CTNND1, CTSB, CTSS, CXCR4, CYP26B1, CYP2D7, DAAM1, DAPK1, DAXX, DBNDD2, DCX, DDC, DDIT3, DDR1, DENND3, DFFB, DHDDS, DLL4, DRD2, DUSP1, DUSP4, ECI1, EIF1, EIF2S1, EIF3C, ELP1, EMX1, EMX2, ENO2, EP300, EPHA3, EPHB2, ETV1, EVL, EXT1, FAM13A, FAM174A, RUMY1, FBXO7, FCHO1, FKBP14, FLNA, FN1, FOXO4, FPGS, FRS2, FSD1, FSTL1, FYN, G6PD, GAA, GABBR1, GAGE2A, GALNT3, GAP43, GEMIN5, GEN1, GIMAP8, GINS3, GLI3, GLRX, GNAI2, GNB3, GNMT, GPC1, GREB1, GRIA2, GRM4, GSTM2, GUCY2C, GUSBP15, H1-4, HDAC2, HDAC9, HDGFL3 (PMID 33512557)
- HES5, HMMR, HNRNPM, HOMER2, HSPA2, HTATSF1, ID1, IER2, IFITM3, IGF1R, IGF2R, IGFBP2, IGFBP4, IGHMBP2, IKZF1, ILK, INA, IRS1, ITPR2, KAT6B, KDM3A, KDM5A, KDM5B, KIAA0753, KIF13A, KIF5C, KRT18, KRT19, KYAT3, L1CAM, LAMC2, LAMP1, LILRB3, LMNA, LMOD1, LOXL1, LPAR2, LPCAT1, LRP1, LRP4, LRRC41, MAFF, MAFG, MAGI1, MAP1LC3A, MAP2, MAP2K4, MAP6, MAPK14, MAPK3, MAPKAPK2, MAPRE3, MAPT, MAT2A, MBNL1, MCM3, MED12, MEX3B, MLLT11, MMP2, MNAT1, MPO, MRE11, MRPL58, MSI2, MTA1, MYCBP2, MYL4, NAV1, NCAM1, NCAN, MT-ND6, NDRG1, NEFH, NEFL, NFATC3, NFE2L2, NFIL3, NFKBIB, NGRN, NISCH, NIT1, NNT, NOL3, NOTCH3, NPDC1, NPEPL1, NPRL2, NPTX1, NR4A2, NR5A1, NRCAM, NRG1, NRXN1, NSA2, NTRK1, NUDCD3, NUDT5, OLFML2B, ONECUT1, ORC3, ORMDL3, OXCT1, P2RX3, P4HTM, PAFAH1B3, PCDHA1, PCDHA9, PDCD6IP, PDE1A, PDE4C, PDGFB, PDK4, PECAM1, PEG10, PGF, PHKB, PHLDA1, PINK1, PITPNA, PLSCR3, PLXDC2, PMM2, PNKP, POU4F1, POU4F2, PPARA, PPIL1, PPP1R15A, PRKAG1, PRKAR1A, PRKG1, PRKN, PRR7, PSEN2, PSIP1, PSMD2, PTK2B, PUS1, PUS7, RAC1, RASSF1, RELN, RFNG, RIPK1, RNF167, RNPS1, RPAP3, RPP38, RTN2 (PMID 33512557)
- RTN4IP1, SATB1, SCOC, SCRN1, SDK2, SEM1, SEMA4B, SEMA6D, SGK2, SLC11A2, SLC17A6, SLC1A2, SLC2A6, SLC6A3, SMAD3, SMAD4, SMIM19, SMNDC1, SNX13, SOCS2, SOX4, SPDEF, SPEN, SRD5A1, SST, ST7, STAT4, STAT5B, STK10, STK25, SULF1, SULT1A1, SYNE2, SYNGR3, TAPBP, TARBP1, TCEAL4, TCF4, TCTN1, TERF2IP, TERT, TFAP2A, TGFB3, TGFBR2, TJP1, TLK2, TM9SF3, TMEM185A, TNC, TNIP1, TPM1, TRIM13, TSG101, TSKU, TSPAN3, TST, TUBA1A, TUBB2B, TUT7, TWF2, TXLNA, TXNIP, TXNL4B, UBE2L6, USP7, VAPB, VEGFD, VIM, VPS72, VWF, WDR12, WDR3, WDTC1, WNT5A, XPC, XPNPEP1, XRCC5, YWHAB, ZBTB41, ZEB2, ZMIZ1, ZNF587 (PMID 33512557)
- CDC6 (PMID 34642769)

The compound results in increased expression of mRNA:
- ABCC4, ACADM, ACAT1, ACAT2, ACLY, ACTL6A, ADH5, ADI1, ADO, AHCY, AHSA1, AIFM1, AKR1C3, ALDH3A2, ALDOC, ALG8, ANLN, ANXA5, ANXA7, APBB2, ARF4, ASAH1, ASNS, ASS1, ATF4, ATP1A1, ATP6V1D, AURKB, B2M, BANF1, BIRC5, BLMH, BLOC1S2, BRD2, BTG3, BTN3A2, BUB1, BUB1B, BZW2, CANX, CASC3, CCNA2, CCNB1, CCNB2, CCNG1, CCP110, CD58, CDC26, CDC6, CDC7, CDK1, CDKN3, CEP55, CGRRF1, CHAC1, CHAC2, CIB1, CISD1, CKS1B, CKS2, CLIC4, CLPX, COA6, COASY, COPB2, COQ5, COX6B1, COX8A, COXFA4, CREM, CRYZ, CTNNAL1, CYP51A1, DAD1, DBF4, DCUN1D4, DEK, DEPDC1B, DLGAP5, DNA2, DNAJB9, DPP10, DPY30, DRAP1, DSG2, DUSP11, DYRK3, E2F7, EEF1B2, EIF2B1, EIF2S2, EIF3D, EIF3K, EIF4B, EIF4EBP1, ERO1A, EXO1, EXOSC8, FAS, FBL, FBXO11, FDFT1, FDPS, FEN1, FKBP1A, FKBP5, FOSL1, FTH1, FTL, GADD45A, GCLM, GDF15, GFUS, GGH, GINS2, GJA1, GMNN, GNS, GOLT1B, GPI, GPHRB, GRB10, GSTM3, GTF2E2, GTPBP8, GUSB, GXYLT1, H2AZ2, HAT1, HAUS1, HBA2, HELLS, HERC5, HERPUD1, HEXB, HMGCR, HMOX1, HPRT1, HSP90AA1, HSP90B1, HSPA13, HSPA1B, HSPA4, HSPA6, HSPD1, HSPE1, IARS2, IDI1, IFI44, IFI44L (PMID 33512557)
- IFRD1, IFRD2, IKBIP, IPO5, ITFG1, ITGAE, ITGB1, KDELR2, KIF15, KIF20A, KNL1, KTN1, LBR, LDHA, LUM, MAD2L1, MCM10, MDK, MDM2, ME1, ME2, MED21, MND1, MOB1A, MRPL19, MRPS16, MRPS17, MSH6, MSMO1, MTFR1, MTHFD2, NAMPT, NCAPH, NDUFA1, NDUFB3, NDUFV2, NEIL3, NEK2, NENF, NHP2, NOP58, NQO1, NUP62, NVL, OIP5, ORC6, ORMDL2, PAPSS1, PBK, PCMT1, PCNA, PDHA1, PDIA6, PDS5A, PGA5, PGM1, PGM3, PGRMC1, PHF5A, PHGDH, PIGP, PLRG1, POLE2, POLR2H, POP5, PPA1, PPIA, PRDX1, PRDX2, PRL, PSAT1, PSMA1, PSMA4, PSMB6, PSMD10, PSMD12, PTK2, PTTG1, RABGGTB, RAD51AP1, RAD51C, RALA, RB1, RFC4, RMI1, RPA2, RPL11, RPL13A, RPL17, RPL22, RPL26, RPL27, RPL36, RPL36AL, RPL39L, RPL4, RPL6, RPL8, RPL9, RPP40, RPS13, RPS18, RPS20, RPS25, RPS27A, RPS27L, RPS3, RPS5, RPS6, RPS7, RPSA, RRAGA, RRM1, RRM2, S100A4, SAMHD1, SDHB, SEC11A, SEC62, SELENOS, SERTAD1, SESN1, SESN2, SGCE, SGO2, SGPP1, SLBP, SLC1A3, SLC25A5, SLC30A1, SLC7A5, SMAD5, SMC3, SMIM15, SOD1, SPAG5, SPC25, SRP72, SRSF10, STEAP1, STMN1, SUCLA2, SUMO1, SUPV3L1, SUZ12, SYPL1, TAF7, TAF9, TAGLN, TCEAL9 (PMID 33512557)
- TCFL5, TFAM, TIMMDC1, TIPARP, TM7SF3, TMBIM6, TMEM126A, TMEM14C, TNFRSF10B, TNFSF13B, TOMM20, TOP2A, TP53I3, TPX2, TRAM1, TRAPPC3, TRIB3, TRIP13, TSC22D3, TTK, TUBA1B, TUBB6, TUBG1, TXNRD1, UBA52, UBE2C, UQCRQ, VDAC2, VRK1, WARS1, XBP1, YME1L1, ZFAND2A, ZNF274, ZNF682, ZNG1A (PMID 33512557)
- KLHL24 (PMID 34642769)

The compound results in decreased activity of protein:
- CYP2C19, CYP2C9, TSPO (PMID 23611293)

The compound affects the expression of mRNA:
- CYP3A5, NOS3 (PMID 34642769)
- GLB1 (PMID 33512557)

The compound results in increased activity of protein:
- NFE2L2, TP53 (PMID 30818834)
- NR1I2 (PMID 28728110)

The compound affects the activity of protein:
- TP53 (PMID 35435491)

Interactions in context:
- the compound inhibits the reaction [Estradiol results in increased activity of ESR2 protein] (PMID 30818834)
- the compound inhibits the reaction [PPARGC1A protein results in increased activity of ESRRA protein] (PMID 30818834)
- the compound inhibits the reaction [XCT790 results in decreased activity of ESRRA protein] (PMID 30818834)
- the compound inhibits the reaction [Chenodeoxycholic Acid results in increased activity of NR1H4 protein] (PMID 30818834)
- the compound inhibits the reaction [Promegestone results in increased activity of PGR protein] (PMID 30818834)
- the compound inhibits the reaction [Rosiglitazone results in increased activity of PPARG protein] (PMID 30818834)

Effects on cell and tissue processes:
- the compound affects ATP metabolic process, in Neurons, Cell Line, Transformed, Intracellular Space (PMID 33512557)
- the compound affects ATP metabolic process, in Hep G2 Cells, Cytoplasm (PMID 34642769)
- [the compound affects ATP metabolic process] which results in decreased abundance of Adenosine Triphosphate, in Neurons, Cell Line, Transformed, Intracellular Space (PMID 33512557)
- [the compound affects ATP metabolic process] which results in decreased abundance of Adenosine Triphosphate, in Hep G2 Cells, Cytoplasm (PMID 34642769)
- [sodium arsenite affects benzene metabolic process] which results in increased abundance of the compound, in Hep G2 Cells (PMID 38734222)
- the compound results in increased cell death, in Hep G2 Cells, Spheroids, Cellular (PMID 32607615)
- the compound results in decreased cell population proliferation, in Hep G2 Cells (PMID 34642769)
- [Galactose results in increased susceptibility to the compound] which results in decreased cellular metabolic process, in Hep G2 Cells (PMID 32607615, 34642769)
- the compound results in decreased cellular metabolic process, in Kidney, Cell Line, Transformed (PMID 32607615)
- the compound results in decreased cellular respiration, in Kidney, Cell Line, Transformed (PMID 32607615)
- the compound results in decreased cellular respiration, in Hep G2 Cells (PMID 32607615)
- the compound results in decreased cellular respiration, in Neurons, Cell Line, Transformed, Mitochondria (PMID 33512557)
- the compound results in increased glycolytic process, in Kidney, Cell Line, Transformed (PMID 32607615)
- the compound results in increased glycolytic process, in Hep G2 Cells (PMID 32607615)
- the compound affects regulation of mitochondrial membrane potential, in Kidney, Cell Line, Transformed, Mitochondria (PMID 32607615)
- the compound affects regulation of mitochondrial membrane potential, in Hep G2 Cells, Mitochondria (PMID 32607615, 34642769)
- the compound affects regulation of mitochondrial membrane potential, in Neurons, Cell Line, Tumor, Mitochondria (PMID 33512557)

Compound: picoxystrobin (MeSH C556557)
